# Zorubicin hydrochloride (USAN)
KEGG drug D06386

Properties:
* Formula: C34H35N3O10. HCl
* Exact mass: 681.2089
* Mol weight: 682.11

Efficacy:
* Antineoplastic, Topoisomerase II inhibitor

Targets:
* TOP2

Class:
* Antineoplastic
* DG01682  Anthracycline antineoplastic

Classification:
* Anatomical Therapeutic Chemical (ATC) classification > L ANTINEOPLASTIC AND IMMUNOMODULATING AGENTS > L01 ANTINEOPLASTIC AGENTS > L01D CYTOTOXIC ANTIBIOTICS AND RELATED SUBSTANCES > L01DB Anthracyclines and related substances > L01DB05 Zorubicin
* Drug groups > Antineoplastic > DG01682  Anthracycline antineoplastic
* Target-based classification of drugs > Enzymes > Isomerases (EC5) > DNA topoisomerase > TOP2

Comment:
* ATC code: L01DB05

Cross-references:
* CAS: 36508-71-1
* PubChem: 47208043
* LigandBox: D06386
* J-GLOBAL: J369.224H
